Relations of Homo sapiens SIGLEC8 in Comparative Toxicogenomics Database, through Pathway Commons

SIGLEC8 is affected by benzo[a]pyrene [PMID 27901495]; bisphenol A [PMID 31601247]; ozone [PMID 35430440]; valproic acid [PMID 29154799]; vanadyl sulfate [PMID 16330358].